# Oxatomide H1 Antihistamine Smooth Muscle Relaxation Action Pathway (SMP0174917)

Organism: Homo sapiens
Category: Metabolite Pathway / Drug Action

## Proteins
Protein kinase C alpha type (PRKCA, P17252); Myosin light chain kinase, smooth muscle (MYLK, Q15746); Histamine H1 receptor (HRH1, P35367); Voltage-dependent P/Q-type calcium channel subunit alpha-1A (CACNA1A, O00555); Voltage-dependent L-type calcium channel subunit beta-1 (CACNB1, Q02641); Voltage-dependent calcium channel subunit alpha-2/delta-2 (CACNA2D2, Q9NY47); Inositol 1,4,5-trisphosphate receptor type 1 (ITPR1, Q14643); Myosin light chain 3 (MYL3, P08590); Calmodulin-1 (CALM1, P0DP23); Phospholipase; Calmodulin; Kinase

## Genes in the diagram
GNAQ, PLCB1, PPP1CB

## Compounds and other labels in the diagram
Calcium; diacylglycerol; Histamine; Inhibition; Inositol 1,4,5-trisphosphate; Magnesium; Manganese; Oxatomide; Phosphatidylinositol 4,5-bisphosphate; Protein

## Summary
Oxatomide is an H1-antihistamine. H1-antihistamines interfere with the agonist action of histamine at the H1 receptor and are administered to attenuate inflammatory process in order to treat conditions such as allergic rhinitis, allergic conjunctivitis, and urticaria. H1-antihistamines act on H1 receptors in T-cells to inhibit the immune response, in blood vessels to constrict dilated blood vessels, and in smooth muscles of lungs and intestines to relax those muscles H1-antihistamines interfere with the agonist action of histamine at the H1 receptor and are administered to attenuate inflammatory process in order to treat conditions such as allergic rhinitis, allergic conjunctivitis, and urticaria. H1-antihistamines act on H1 receptors in T-cells to inhibit the immune response, in blood vessels to constrict dilated blood vessels, and in smooth muscles of lungs and intestines to relax those muscles. Allergies causes blood vessel dilation which causes swelling (edema) and fluid leakage. Oxatomide also inhibits the H1 histamine receptor on bronchiole smooth muscle myocytes. This normally activates the Gq signalling cascade which activates phospholipase C which catalyzes the production of Inositol 1,4,5-trisphosphate (IP3) and Diacylglycerol (DAG). Because of the inhibition, IP3 doesn't activate the release of calcium from the sarcoplasmic reticulum, and DAG doesn't activate the release of calcium into the cytosol of the endothelial cell. This causes a low concentration of calcium in the cytosol, and it, therefore, cannot bind to calmodulin.Calcium bound calmodulin is required for the activation of myosin light chain kinase. This prevents the phosphorylation of myosin light chain 3, causing an accumulation of myosin light chain 3. This causes muscle relaxation, opening up the bronchioles in the lungs, making breathing easier.

## References
PMID 29126136, PMID 17139284, PMID 17016423, PMID 6387510, PMID 6385987, PMID 7925473, PMID 12508121, PMID 3417683, PMID 3357795, PMID 2789520, PMID 11118617, PMID 10760467, PMID 9628581, PMID 10198165, PMID 8575746